Organism: Homo sapiens

Regulation collected from pathway and interaction resources:
1. AR (Androgen receptor) regulates transcription of [this gene product] [HTRIdb; PMID 20610535]

Intercellular roles and location: intracellular, transmembrane, transmembrane predicted

Target: OLAH
Identifier: Q9NV23
Protein name: S-acyl fatty acid synthase thioesterase, medium chain